GEMM_RNA_motif regulon
Clostridium nexile DSM 1787, RegPrecise 3

Biological process: Second messenger response
Effector: Cyclic diguanylate
Regulator family: RF01051
Regulog: GEMM_RNA_motif - Clostridiaceae
Regulator type: RNA regulatory element
Size: 1 genes in 1 operons
Method: comparative genomics reconstruction; positions are relative to the first gene's start codon

Regulated operons:
Operon CLONEX_03566
  Element: ATAATCGCAAAGACA... at -402 (score 25.1)
  CLONEX_03566: hypothetical protein
